SL 327
Rattus norvegicus, Comparative Toxicogenomics Database, MeSH C424127

SL 327 results in decreased phosphorylation of protein:
- Mapk1, Mapk3 (PMID 20081235)

SL 327 results in decreased expression of mRNA:
- Ccl2 (PMID 20050970)

SL 327 results in decreased secretion of protein:
- Ccl2 (PMID 20050970)

SL 327 results in decreased expression of:
- Il1b (PMID 20050970)

Interactions in context:
- SL 327 inhibits the reaction [Amphetamine results in increased expression of FOS mRNA] (PMID 15447667)
- SL 327 inhibits the reaction [Naloxone results in increased expression of FOS protein] (PMID 17549049)
- SL 327 inhibits the reaction [HU 211 results in increased phosphorylation of MAPK1 protein] (PMID 20081235)
- SL 327 inhibits the reaction [Isoproterenol results in increased phosphorylation of MAPK1 protein] (PMID 17623046)
- SL 327 results in decreased phosphorylation of and results in decreased activity of MAPK1 protein (PMID 20050970)
- SL 327 inhibits the reaction [HU 211 results in increased phosphorylation of MAPK3 protein] (PMID 20081235)
- SL 327 inhibits the reaction [Isoproterenol results in increased phosphorylation of MAPK3 protein] (PMID 17623046)
- SL 327 results in decreased phosphorylation of and results in decreased activity of MAPK3 protein (PMID 20050970)
- SL 327 inhibits the reaction [Dextroamphetamine results in increased expression of PDYN mRNA] (PMID 16459022)
- SL 327 inhibits the reaction [Dextroamphetamine results in increased expression of PENK mRNA] (PMID 16459022)
- SL 327 inhibits the reaction [Isoproterenol results in increased expression of PTPN5 protein] (PMID 17623046)
